Cpt1a, carnitine palmitoyltransferase 1a, liver (Rattus norvegicus)
============================================================

Lipid-related gene in the LIPID MAPS Proteome Database (LMP012559). Gene ID 25757. UniProt P32198.

Synonyms: CPT-Ia;
Alternate names: carnitine O-palmitoyltransferase 1, liver isoform; CPT I; CPT1-L; CPTI-L; carnitine palmitoyltransferase 1, liver; carnitine O-palmitoyltransferase I, liver isoform; Carnitine palmitoyltransferase 1 alpha, liver isoform;
Map Location: 1q43
EC Number: 2.3.1.21
Summary: enzyme that catalyses the transfer of long chain fatty acids to carnitine for translocation across the mitochondrial inner membrane [RGD, Feb 2006]
Catalytic Activity: Palmitoyl-CoA + L-carnitine = CoA + L- palmitoylcarnitine. {ECO:0000269 PubMed:16908527, ECO:0000269 PubMed:21990363}.
Enzyme Regulation: Inhibited by malonyl-CoA
Function: Catalyzes the transfer of the acyl group of long-chain fatty acid-CoA conjugates onto carnitine, an essential step for the mitochondrial uptake of long-chain fatty acids and their subsequent beta-oxidation in the mitochondrion. Plays an important role in triglyceride metabolism
Pathway: Lipid metabolism; fatty acid beta-oxidation.
Similarity: Belongs to the carnitine/choline acetyltransferase family
Subcellular Location: Mitochondrion outer membrane {ECO:0000269 PubMed:16908527, ECO:0000269 PubMed:19136561, ECO:0000269 PubMed:21622568}; Multi-pass membrane protein {ECO:0000269 PubMed:16908527, ECO:0000269 PubMed:19136561, ECO:0000269 PubMed:21622568}.
Subunit: Homohexamer and homotrimer. Identified in a complex that contains at least CPT1A, ACSL1 and VDAC1. Also identified in complexes with ACSL1 and VDAC2 and VDAC3
Tissue Specificity: Liver and kidney.
KEGG pathways: Adipocytokine signaling pathway; AMPK signaling pathway; Fatty acid degradation; Fatty acid metabolism; PPAR signaling pathway
BioCyc pathways: mitochondrial L-carnitine shuttle
Reactome pathways: Circadian Clock; Fatty acid, triacylglycerol, and ketone body metabolism; Import of palmitoyl-CoA into the mitochondrial matrix; Metabolism; Metabolism of lipids and lipoproteins; PPARA activates gene expression; Regulation of lipid metabolism by Peroxisome proliferator-activated receptor alpha (PPARalpha); RORA activates circadian gene expression
GO function: carnitine O-palmitoyltransferase activity (IDA); identical protein binding (IDA)
GO process: carnitine metabolic process (IDA); cellular response to fatty acid (IEP); eating behavior (IMP); epithelial cell differentiation (IEA); fatty acid beta-oxidation (IEA); glucose metabolic process (IMP); long-chain fatty acid metabolic process (IDA); positive regulation of fatty acid beta-oxidation (IMP); protein homooligomerization (IDA); regulation of fatty acid beta-oxidation (TAS); regulation of fatty acid oxidation (IMP); regulation of insulin secretion (IMP); response to drug (IEP); response to organic cyclic compound (IEP); transport (IEA); triglyceride metabolic process (IMP)
GO component: integral component of membrane (IDA); integral component of mitochondrial outer membrane (IDA); intracellular membrane-bounded organelle (IDA); mitochondrial inner membrane (IEA); mitochondrial outer membrane (IDA); mitochondrion (IDA)
Domains: Acyltransferase ChoActase/COT/CPT